Phenylpropanoid metabolism in Arabidopsis
The Phenylpropanoid Pathway in Arabidopsis. Christopher M. Fraser, et al. Arabidopsis Book. 2011;9:e0152. PMC3268504, Figure 2

Phenylpropanoid metabolism in Arabidopsis. Horizontal reactions correspond to ring modifications, vertical reactions correspond to side-chain modifications. PAL, phenylalanine ammonia-lyase; C4H, cinnamic acid 4-hydroxylase; 4CL, 4-coumarate:CoA ligase; HCT, hydroxycinnamoyl-coenzyme A shikimate:quinate hydroxycinnamoyl-transferase; C3′H, p-coumaroyl shikimate 3′-hydroxylase; CCoAOMT, caffeoyl CoA 3-O-methyltransferase; CCR, cinnamoyl-CoA reductase; F5H, ferulate 5-hydroxylase; COMT, caffeic acid/5-hydroxyferulic acid O-methyltransferase; CAD, cinnamyl alcohol dehydrogenase; HCALDH, hydroxycinnamaldehyde dehydrogenase. The reaction catalyzed by HCALDH leads to the synthesis of ferulate and the sinapate esters.
